The BBSome Complex (BBSome) Family (TC 3.A.33)
==============================================

Transporter Classification Database family. Class 3: Primary Active Transporters; subclass 3.A: P-P-bond-hydrolysis-driven transporters. 3 transport systems.

3.A.33.1.1  The Bardet-Biedl syndrome complex of proteins as listed below (Martín-Salazar and Valverde 2022).
  Example: The BBSome complex of Homo sapiens BBS1 (BBS2L2), 593 aas, Q8NFJ9 BBS2, 721 aas, Q9BXC9 BBS4, 519 aas, Q96RK4 BBS5, 341 aas, Q8N3I7 BBS7, 715 aas, Q8IWZ6 BBS9 (PTHB1), 887 aas, Q3SYG4 DZIP1,867 aas, Q86YF9 TTC8, 541 aas, Q8TAM2 PCM1, 2024 aas, Q15154 CCT4 = TCPD, T complex protein 1 subunit δ, G5ECZ4
  Substrates: protein
  Proteins: BBS1 (Q8NFJ9) - BBSome complex member BBS1 - Homo sapiens (Human) - Cell projection; BBS2 (Q9BXC9) - BBSome complex member BBS2 - Homo sapiens (Human) - Cell projection; BBS4 (Q96RK4) - BBSome complex member BBS4 - Homo sapiens (Human); BBS5 (Q8N3I7) - BBSome complex member BBS5 - Homo sapiens (Human); BBS7 (Q8IWZ6) - BBSome complex member BBS7 - Homo sapiens (Human); BBS9 (Q3SYG4) - Protein PTHB1 - Homo sapiens (Human); DZIP1 (Q86YF9) - Cilium assembly protein DZIP1 - Homo sapiens (Human) - 1 TMS - Cytoplasm; TTC8 (Q8TAM2) - Tetratricopeptide repeat protein 8 - Homo sapiens (Human) - Cytoplasm; PCM1 (Q15154) - Pericentriolar material 1 protein - Homo sapiens (Human); CCT4 (P50991) - T-complex protein 1 subunit delta - Homo sapiens (Human)

3.A.33.1.2  BBSome complex (Delvallée and Dollfus 2023).
  Example: BBSome complex of Caenorhabditis elegans BBS1, 576 aas, Q9NEZ7 BBS2, 714 aas, Q19640 BBS4, 462 aas, Q5CZ52 BBS5, 361 aas, Q21626 BBS7, 721 aas, Q9XW70 BBS8 = TTC8, 506 aas, Q23049 BBS9 = PTHB1, 744 aas, O01514 DYF2, WD repeat protein, 1383 aas, G5ECZ4
  Substrates: protein
  Proteins: bbs-1 (Q9NEZ7) - BBSome complex member BBS1 - Caenorhabditis elegans; bbs-2 (Q19640) - BBSome complex member bbs-2 - Caenorhabditis elegans; bbs-4 (Q5CZ52) - BBSome complex member bbs-4 - Caenorhabditis elegans - Cytoplasm; bbs-5 (Q21626) - BBSome complex member bbs-5 - Caenorhabditis elegans - Cell projection; osm-12 (Q9XW70) - BBSome complex member bbs-7 - Caenorhabditis elegans - Cell projection; bbs-8 (Q23049) - Tetratricopeptide repeat protein 8 - Caenorhabditis elegans; bbs-9 (O01514) - Protein pthb1 homolog - Caenorhabditis elegans; dyf-2 (G5ECZ4) - WD repeat-containing protein dyf-2 - Caenorhabditis elegans - Cell projection

3.A.33.1.3  
  Substrates: messenger RNA